M_Crotonyl_Coa (cpd16258) in ModelSEED biochemistry

formula C25H37N7O17P3S, charge -3, mass 832.0

BiGG b2coa

Formed in:
- NADH + M_Butyrate_Coa <=> NAD + 3 H+ + M_Crotonyl_Coa (rxn11379)
Consumed in:
- H2O + M_Crotonyl_Coa <=> M_3_Hydroxybutyryl_CoA (rxn11380)